Pathway: D-ribose degradation
Organism: Clostridium perfringens (strain ATCC 13124 / DSM 756 / JCM 1290 / NCIMB 6125 / NCTC 8237 / Type A)

Class: Carbohydrate metabolism

Sub-pathway: D-ribose 5-phosphate from beta-D-ribopyranose
Step 1 of 2: D-ribose pyranase, gene rbsD (CPF_1883), UniProt Q0TPX4, EC 5.4.99.62
  beta-D-ribopyranose = beta-D-ribofuranose [RHEA:25432]
  Location: Cytoplasm
  Evidence for the pathway: by sequence model
